# glycerone phosphate(2-)
Type: small molecule
Organism: Homo sapiens
Identifier: CHEBI:57642

Targets:
1. glycerone phosphate(2-) (small molecule) up-regulates the quantity of D-glyceraldehyde 3-phosphate(2-) (small molecule) as its precursor. PMID 16051738